Organism: Bacillus licheniformis DSM 13
Source: RegPrecise 3
Regulator type: Transcription factor
Regulation mode: repressor (activator)
Size: 1 genes in 1 operons
Method: comparative genomics reconstruction; positions are relative to the first gene's start codon

Regulated operons:
Operon mntH
  Site: AAATTTGCACTAAGGAAACTTT at -62 (score 6.3)
  mntH (BLi00526): Manganese transport protein MntH

Regulon: MntR regulon
Biological process: Manganese homeostasis
Effector: Manganese ion, (Mn2+)
Regulator family: DtxR
Regulator locus tag: BLi02623
Regulog: MntR - Bacillales
